Organism: Homo sapiens

Ligands in cell-cell communication lists:
- TFF2 (Trefoil factor 2): listed by CellTalkDB, LIANA consensus; PMID 26201258

Receptor: MUC6
Protein name: Mucin-6